Atorvastatin Inhibits High-Fat Diet-Induced Lipid Metabolism Disorders in Rats by Inhibiting Bacteroides Reduction and Improving Metabolism
Atorvastatin Inhibits High-Fat Diet-Induced Lipid Metabolism Disorders in Rats by Inhibiting Bacteroides Reduction and Improving Metabolism. Huimin Li, et al. Drug Des Devel Ther. 2022;16:3805-3816. PMC9637332, F5

Metabolic pathway. (A) Propanoate metabolism; (B) Glycine, serine and threonine metabolism; (C) Pantothenate and CoA biosynthesis; (D) Valine, Leucine and Isoleucine biosynthesis.
